A pathway in Homo sapiens.

Steps of the pathway:
- Obesity inhibits ADIPOQ
- ADIPOQ leads to GLUT4 (SLC2A4) (dashed line)
- GLUT4 (SLC2A4) leads to Insulin resistance (dashed line)
- Insulin resistance leads to Transient hyperglycemia hyperinsulinism
- Transient hyperglycemia hyperinsulinism leads to Type II diabetes (dashed line)
- INS (INS-IGF2) leads to INSR
- INSR leads to IRS (IRS1)
- INSR leads to ERK (MAPK1) (dashed line)
- IRS (IRS1) leads to P13K (PIK3R5)
- P13K (PIK3R5) leads to GLUT4 (SLC2A4) (dashed line)
- P13K (PIK3R5) leads to PRKCZ (dashed line)
- P13K (PIK3R5) leads to Insulin resistance (dashed line)
- PRKCZ inhibits IRS (IRS1)
- ERK (MAPK1) inhibits IRS (IRS1) (dashed line)
- SOCS (SOCS4) inhibits INSR
- SOCS (SOCS4) inhibits IRS (IRS1)
- FFA leads to (JNK (MAPK8), IKK (IKBKB)) (dashed line)
- Obesity leads to (TNF alpha, FFA)
- TNF alpha leads to JNK (MAPK8) (dashed line)
- TNF alpha leads to MTOR (dashed line)
- Glucose leads to [Apoptosis] (dashed line)
- [Apoptosis] leads to Impaired insulin secretion (dashed line)
- Impaired insulin secretion leads to Transient hyperglycemia hyperinsulinism
- PRKCD inhibits IRS (IRS1) + Insulin resistance
- INS (INS-IGF2) leads to Impaired insulin secretion (dashed line)
- Ca²⁺ leads to INS (INS-IGF2) (dashed line)
- Glucose leads to GK (catalysed by GLUT2 (SLC2A2))
- GK leads to PYK (PHKA2) (dashed line)
- PYK (PHKA2) leads to Pyruvate
- Pyruvate leads to ATP + Impaired insulin secretion (dashed line)

Also drawn, without a connecting line: Maturity-onset diabetes of the young; JNK (MAPK8); SURF1; Kir6.2 (KCNJ11)

Gene products (22): KCNJ11, TNF, INSR, MAPK1, MAFA, SLC2A4, SLC2A2, PRKCZ, INS-IGF2, PIK3R5, ADIPOQ, PHKA2, MAPK8, GK, IKBKB, CACNA1A, SOCS4, IRS1, MTOR, PDX1, PRKCD, SURF1

Small molecules: Glucose (ChEBI 17234), Ca²⁺ (HMDB0000464), Pyruvate (HMDB0000243), ATP (HMDB0000538), Glucose (HMDB0000122), FFA (ChEBI 17234)

Pathway name: Type II diabetes mellitus
Organism: Homo sapiens. WikiPathways WP1584.
Classified as: cell of skeletal muscle; hyperglycemia; hepatocyte; type B pancreatic cell; disease pathway; fat cell; type 2 diabetes mellitus pathway; diabetes mellitus

Insulin resistance is strongly associated with type II diabetes. "Diabetogenic" factors including FFA, TNFalpha and cellular stress induce insulin resistance through inhibition of IRS1 functions. Serine/threonine phosphorylation, interaction with SOCS, regulation of the expression, modification of the cellular localization, and degradation represent the molecular mechanisms stimulated by them. Various kinases (ERK, JNK, IKKbeta, PKCzeta, PKCtheta and mTOR) are involved in this process.

The development of type II diabetes requires impaired beta-cell function. Chronic hyperglycemia has been shown to induce multiple defects in beta-cells. Hyperglycemia has been proposed to lead to large amounts of reactive oxygen species (ROS) in beta-cells, with subsequent damage to cellular components including PDX-1. Loss of PDX-1, a critical regulator of insulin promoter activity, has also been proposed as an important mechanism leading to beta-cell dysfunction.

 Although there is little doubt as to the importance of genetic factors in type II diabetes, genetic analysis is difficult due to complex interaction among multiple susceptibility genes and between genetic and environmental factors. Genetic studies have therefore given very diverse results. Kir6.2 and IRS are two of the candidate genes. It is known that Kir6.2 and IRS play central roles in insulin secretion and insulin signal transmission, respectively.

Source: KEGG.

Proteins on this pathway have targeted assays available via the CPTAC Assay Portal.

Linked pathways: Apoptosis; Insulin signaling
Diagram labels: Adipocyte, hepatocyte, or skeletal muscle cell; Adipocytokine signaling pathway; Ca²⁺ dependent; (hyperglycemia); Glycation, hexosamine pathway, respiratory chain; ROS; DNA; Prevention of membrane depolarization; Pancreatic beta cell
References:
- Kaneto H et al. (2005) Oxidative stress, ER stress, and the JNK pathway in type 2 diabetes. J Mol Med (Berl). PMID 15759102
- Chandra J et al. (2001) Role of apoptosis in pancreatic beta-cell death in diabetes. Diabetes. PMID 11272200
- Henquin JC (2000) Triggering and amplifying pathways of regulation of insulin secretion by glucose. Diabetes. PMID 11078440
- Gual P et al. (2005) Positive and negative regulation of insulin signaling through IRS-1 phosphorylation. Biochimie. PMID 15733744